MNXR151330: reaction in the MetaNetX namespace

Reaction: abieta-7,13-dien-18-al (MNXM490943) + a reduced flavin (MNXM728238) + O2 (MNXM735438) = an oxidized flavin (MNXM729100) + abieta-7,13-dien-18-oate (MNXM733987) + H2O (WATER)
Not balanced or not checked.

The same reaction in each source database:
- MetaCyc RXN-8510: abieta-7,13-diene-18-al + a reduced [NADPH-hemoprotein reductase] + dioxygen => abieta-7,13-diene-18-oate + an oxidized [NADPH-hemoprotein reductase] + H2O + H+
